Organism: Homo sapiens
Source: DisGeNet, disease

Members (163):
- ABCB1, ACKR3, ACSL1, ACTB, ACTG1, ACTN4, ADCY5, ALCAM, ANGPTL4, ANXA1, ANXA4, AQP1, ATP7B, BASP1, BCL2, BCL2L1, BRCA1, CAPZB, CASK, CCND1, CCNH, CDC42, CDH1, CDK4, CDS1, CNN3, COL5A1, CORO1A, CSF2, CSF3, CSN2, CSN3, DBI, DES, DNMT1, DNMT3B, DUSP6, EEF1A1, EFEMP1, EGFR, EIF5A, ENO1, EPCAM, EPHX1, ESR1, ESR2, EZR, FABP4, FHIT, FN1
- FURIN, G0S2, GATA3, GATM, GDA, GGT1, GLYCAM1, GNAI2, GSS, GSTP1, GSTT1, H3-3A, HBA2, HIF1A, HNRNPA1, HRAS, ID3, ID4, IL6ST, INSIG1, KITLG, KRAS, KRT5, KRT71, KYAT1, LGALS7B, LIN7A, LPL, LSR, LY96, MDH2, MERTK, MET, MGP, MIF, MPZL1, MRC2, MYC, NDN, NSMF, OXT, PADI4, PDGFA, PEBP1, PGAM1, PGR, PHB1, PIK3R1, PKM, PLAUR
- PLK2, PPARA, PRDX2, PRLR, PSMA4, PSME1, PTBP1, PTEN, PTGS1, PTGS2, PTN, RAN, RASA1, RASGRF2, RB1, RBP1, RBP4, RCN1, RHOA, RPL3, RPL6, RPS14, S100A6, S1PR1, SCARB1, SCD, SELENOP, SGK1, SLC12A2, SLC25A10, SNCG, SNRPD3, SOD2, SOX9, SPINT2, SRSF2, STAT3, STAT5A, STMN1, TF, TGFB1, TGFBR2, THRSP, TKT, TLE4, TLR4, TMEM37, TP53, TP53I3, TP63
- TPM3, TRPS1, TSC22D1, TSHR, TUBB2B, TYMP, UBE2I, UCP2, URI1, VAMP8, VHL, XDH, YWHAZ

Category: Undifferentiated carcinoma